Regulatory effect of lncRNA Erdr1 on T cells
Unveiling the role of lncRNA ERDR1 in immune cell regulation. Aihua Shu, et al. Heliyon. 2025 Feb 15;11(3). PMC11847233, F1

Regulatory effect of lncRNA Erdr1 on T cells. (a) Effect of Erdr1 on T-cell differentiation. (b) Erdr1 regulates the CD4+ T-cell response to TCR by augmenting the PLCγ1/Ca2+/NFAT signaling pathway. (c) Microbes diminish Erdr1's capability to induce T-cell apoptosis by interacting with TLR on the cell surface

Text mining of the figure suggests these Homo sapiens genes: CCL20, CD4, CCR6, BAX
